A KEGG ortholog group

Reactions catalysed:
- Methylamine + H2O + 2 Amicyanin <=> Formaldehyde + Ammonia + 2 Reduced amicyanin + 2 H+ (R00606)

Pathways:
- Methane metabolism (map00680)
- Metabolic pathways (map01100)
- Microbial metabolism in diverse environments (map01120)

Functional classification:
- Enzymes > 1. Oxidoreductases > 1.4  Acting on the CH-NH2 group of donors > 1.4.9  With a copper protein as acceptor > 1.4.9.1  methylamine dehydrogenase (amicyanin)

Name of this ortholog: quinohemoprotein amine dehydrogenase
KEGG ortholog K08685
Symbol: qhpA
EC: 1.4.9.1

Cross-references:
- GO: 0030058
